IGF-I induces upregulation of DDR1 collagen receptor in breast cancer cells by suppressing MIR-199a-5p through the PI3K/AKT pathway.
IGF-I induces upregulation of DDR1 collagen receptor in breast cancer cells by suppressing MIR-199a-5p through the PI3K/AKT pathway. Roberta Matà, et al. Oncotarget. 2016 Feb 16;7(7):7683-7700. PMC4884947, F10

AKT activation through paracrine/autocrine IGFs induces miR-199a-5p inhibition, which in turn causes DDR1 upregulation. As previously reported [], the crosstalk with DDR1 regulates IGF-IR trafficking and expression, and enhances IGFs downstream signaling and biological responses.
